Ketoconazole Drug Metabolism Action Pathway (SMP0143456, PW145124)

Organism: Homo sapiens
Category: Metabolite Pathway / Drug Action

Compounds and other labels in the diagram:
Ketoconazole